Type: small molecule
Organism: Homo sapiens

Targets:
- [this small molecule] up-regulates the activity of CoQ-cytochrome c reductase-Mitochondrial respiratory chain complex III (complex) by chemical activation. PMID 26083061
- [this small molecule] up-regulates the activity of NADH-ubiquinone oxidoreductase-Mitochondrial respiratory chain complex I (complex) by chemical activation. PMID 26083061
- [this small molecule] up-regulates the activity of PRIM2 by chemical activation. PMID 26083061
- [this small molecule] up-regulates the activity of SDHB by chemical activation. PMID 26083061
- [this small molecule] up-regulates the activity of Succinate dehydrogenase-Mitochondrial respiratory chain complex II (complex) by chemical activation. PMID 26083061
- [this small molecule] up-regulates the quantity of D-threo-isocitrate(3-) (small molecule) as its precursor. PMID 26083061

Regulator: iron-sulfur cluster
Identifier: CHEBI:30408